Pathway figure: Proteins associated with LGMD and other muscle diseases such as DMD
Paper: The ties that bind: functional clusters in limb-girdle muscular dystrophy. Elisabeth R. Barton, et al. Skelet Muscle. 2020;10:22. PMC7389686, F1
Text mining of the figure suggests these Homo sapiens genes: POMGNT2, POMT1, POMT2, TRAPPC11, POMGNT1, PYROXD1

Caption: Schematic diagram of proteins associated with LGMD and other muscle diseases such as DMD. When specific proteins are known to interact, they are portrayed as overlapping. The extracellular space occupies the upper portion of the diagram. The double line in the middle represents the sarcolemma. The bottom portion shows the intracellular compartments, including the sarcoplasm, sarcomere, nucleus, and mitochondria. The diverse cellular localizations of proteins associated with both recessive and dominant forms of LGMD highlight the need to organize the proteins into functional clusters that can identify common disease mechanisms and new therapeutic targets. The best known functional cluster to date is the glycosylation pathway that helps create and maintain the dystroglycan complex. The dystroglycanopathy genes include FKTN, FKRP, POMT1, POMT2, POMGnT1, POMGNT2, ISPD, and GMPPB. The postulated second functional cluster relates to mechanical signaling, which is critical for communications among the contractile apparatus, the surrounding sarcoplasm, the sarcolemma, and the extracellular matrix. The MAPK pathway has been found to be involved in numerous subtypes of LGMD. The sarcoglycan complex in particular is emerging as a key mechanosensor. Other LGMD proteins such as calpain 3 and dysferlin may be additional components of this cluster, or represent independent clusters. The postulated third functional cluster centers around mitochondrial dysfunction, which has been shown to be present in LGMD R1-R6 (LGMD2A-2F), with hints of involvement in newer LGMD genes such as PYROXD1
